ACY3 (Homo sapiens): relations recorded in HumanCyc
These relations were computed from reaction records, so a cited paper may support only one of the underlying steps.

ACY3 catalyses a step that precedes the step catalysed by ADSS1 [PMID 15786719]; ADSS2 [PMID 1592113, 2004783, 8252036]; ASNS [PMID 2564390, 2886907, 8252036]; ASPDH; ASS1 [PMID 518841, 6766737]; CAD [PMID 19472, 2565865, 8252036, 8619816]; DARS1; DARS2; GOT1 [PMID 2225456, 6930651, 7460273, 8252036]; GOT1L1; PAICS [PMID 2253271, 8252036].
ACY3 controls consumption of N-acyl-L-aspartate(2-).
ACY3 controls production of L-aspartate(1-) [PMID 8252036]; carboxylic acid anion.